Reaction: Pyruvate + Pentanal <-> 4-Hydroxy-2-oxooctanoate (SABIO-RK)
MetaNetX Reaction: MNXR131747

Burkholderia xenovorans LB400: 4-hydroxy-2-oxovalerate aldolase (EC 4.1.3.39), bphI (P51015). Source: Comparison of two metal-dependent pyruvate aldolases related by convergent evolution: substrate specificity, kinetic mechanism, and substrate channeling (PMID 20364820).
  Pyruvate + Pentanal => 4-Hydroxy-2-oxooctanoate; cofactor Mn2+
  values for wildtype BphI, pH 8.0, 25.0 °C: kcat/Km(Pentanal) 0.47 M^-1 s^-1
Escherichia coli: Aldehyde-lyases (EC 4.1.2), hpcH (Q47098). Source: Comparison of two metal-dependent pyruvate aldolases related by convergent evolution: substrate specificity, kinetic mechanism, and substrate channeling (PMID 20364820).
  Pentanal + Pyruvate => 4-Hydroxy-2-oxooctanoate; cofactor Co2+; concentration(Enzyme) 0.0077 mg/ml, kcat/Km(Pentanal) 20 ± 0.3 M^-1 s^-1, concentration(Pyruvate) 0.1 M, concentration(Co2+) 0.002 M